L-methionine biosynthesis via de novo pathway in Blastomyces gilchristii (strain SLH14081) (Blastomyces dermatitidis)

Class: Amino-acid biosynthesis

Sub-pathway: L-homoserine from L-aspartate
Step 2 of 3: Aspartate-semialdehyde dehydrogenase, gene BDBG_16922, UniProt A0A179UL48, EC 1.2.1.11
  4-phospho-L-aspartate + NADPH + H(+) => L-aspartate 4-semialdehyde + phosphate + NADP(+) [RHEA:24284] PMID:29608391, PMID:30107909
  Regulation: Weakly inhibited by the competitive inhibitor 1,4-benzoquinone.
  Location: Cytoplasm, cytosol. Nucleus
  Function: Catalyzes the NADPH-dependent formation of L-aspartate 4-semialdehyde (L-ASA) by the reductive dephosphorylation of 4-phospho-L-aspartate (PubMed:29608391, PubMed:30107909). Mediates the second step in the biosynthesis of amino acids that derive from aspartate (the aspartate family of amino acids), including methionine and threonine, the latter of which is a precursor to isoleucine (PubMed:30107909).
  Evidence for the pathway: experimental (PMID:30107909)
